Canonical Wnt/Beta-catenin signaling pathway [,,,,,,,]
Cross-Talk between Wnt and Hh Signaling Pathways in the Pathology of Basal Cell Carcinoma. Felicite K. Noubissi, et al. Int J Environ Res Public Health. 2018 Jul;15(7):1442. PMC6069411, Figure 2

The canonical Wnt/β-catenin signaling pathway [,,,,,,,].

Automatic matches of the figure's words to Homo sapiens gene names (unchecked): APC, GSK3B, BCL9, IGF2BP1, MAL, CD44, SOX2, MMP7
